A mathematical model


Rules and equations
- d(ko)/dt = 0.33 * ik(ko / ki, nai / nao) - 14 * ipumps - iglia - idiff
- d(nai)/dt = 0.04714 * ina(ko / ki, nai / nao) - 3 * ipumps
- ipumps = rho / (1 + exp((25 - nai) / 3)) * 1 / (1 + exp(5.5 - ko))
- iglia = glia / (1 + exp((18 - ko) / 2.5))
- idiff = epsilon * (ko - kbath)
- ki = 140 + 18 - nai
- nao = 144 - 7 * (nai - 18)
- t = time

Functions
- max(x, y) = {x if x > y; otherwise y}
- min(x, y) = {x if x < y; otherwise y}
- heav(x) = {0 if x < 0; 0.5 if x = 0; 1 if x > 0; otherwise 0}
- mod(x, y) = {x - y * ceiling(x / y) if x < 0 xor y < 0; otherwise x - y * floor(x / y)}
- g1(na_ratio) = 420 * (1 - 0.75 * (1 - 0.93 * exp((-2.6) * na_ratio))^0.3)
- g2(k_ratio, na_ratio) = exp((1 - 7.41 * k_ratio) / (1.94 + 1.98 * exp((-2.6) * na_ratio)))
- g3(k_ratio, na_ratio) = (1 / (1 + exp(35.7 * (1 + 1.94 * na_ratio - 24.3 * k_ratio))))^5 * (1 / (1 + exp(0.88 * (1 + 1.48 * na_ratio - 24.6 * k_ratio))))^5
- glk(k_ratio) = 2.6 * exp((-32.5) * k_ratio)
- ik(k_ratio, na_ratio) = 0.94 * (g1(na_ratio) * g2(k_ratio, na_ratio) * g3(k_ratio, na_ratio) + glk(k_ratio))
- ina(k_ratio, na_ratio) = g1(na_ratio) * g2(k_ratio, na_ratio) * g3(k_ratio, na_ratio) + 1.5

Parameters
rho (rho = 01.25) = 1.25; epsilon (epsilon = 1.2) = 1.2; kbath (kbath = 4.0) = 4; glia (glia = 66) = 66; ko = 0; nai = 0

This is Cressman_et_al_JCNS_1_reducedmodel.ode (SBML model, repository matthiaskoenig/sbmlutils).



XPP model
This model was converted from XPP ode format to SBML using sbmlutils-0.1.5a6.
# This is the reduced model for the ion concentrations # published in Cressman et al., JCNS 26, 159-170 (2009). # # The variables are: # ki = intracellular potassium concentration # ko = extracellular potassium concentration # nai = intracellular sodium concentration # nao = extracellular sodium concentration # # The parameters of interest are # rho = strength of pumps # epsilon = diffusion constant for potassium diffusion from the extracellular space to the bath # kbath = bath potassium concentration # glia = strength of glia
par rho=01.25, epsilon=1.2, kbath=4.0, glia=66
# Below are the fits to the average potassium and sodium membrane currents. # The published paper has a few typographical errors. Most importantly, note # the factors in the expression for g2, and the expression for g3 should read # g3=(expression)*(the expresion below it, which is mislabeled as g4). One # should cross out the "g4=". # # na_ratio represents the ratio nai/naout; k_ratio represents the ratio ko/ki. # # The following are the equations for the fits appear in the paper # taking the typo described above into account. # # g1(na_ratio)=420.0*(1.0-0.75*(1.0-0.93*exp(-2.6*na_ratio))^(1/3)) # g2(k_ratio,na_ratio)=exp(2.0*(1.0-7.41*k_ratio)/(1.0+exp(-2.6*na_ratio))) # See typo note above about g3 # g3(k_ratio,na_ratio)=((1.0/(1+exp(35.7*(1.0+1.94*na_ratio-24.3*k_ratio))))^5)*((1.0/(1+exp(0.88*(1.0+1.48*na_ratio-24.6*k_ratio))))^5) # glk(k_ratio)=2.6*exp(-32.5*k_ratio) # Ik(k_ratio,na_ratio)=g1(na_ratio)*g2(k_ratio,na_ratio)*g3(k_ratio,na_ratio)+glk(k_ratio) # Ina(k_ratio,na_ratio)=g1(na_ratio)*g2(k_ratio,na_ratio)*g3(k_ratio,na_ratio)+1.5 # # However, the following very slightly different equations are what were actually used # to generate the figures in the paper # g1(na_ratio)=420.0*(1.0-0.75*(1.0-0.93*exp(-2.6*na_ratio))^(0.3)) g2(k_ratio,na_ratio)=exp((1.0-7.41*k_ratio)/(1.94+1.98*exp(-2.6*na_ratio))) g3(k_ratio,na_ratio)=((1.0/(1+exp(35.7*(1.0+1.94*na_ratio-24.3*k_ratio))))^5)*((1.0/(1+exp(0.88*(1.0+1.48*na_ratio-24.6*k_ratio))))^5) glk(k_ratio)=2.6*exp(-32.5*k_ratio) Ik(k_ratio,na_ratio)=0.94*(g1(na_ratio)*g2(k_ratio,na_ratio)*g3(k_ratio,na_ratio)+glk(k_ratio)) Ina(k_ratio,na_ratio)=g1(na_ratio)*g2(k_ratio,na_ratio)*g3(k_ratio,na_ratio)+1.5
########
ipumps=(rho/(1.0+exp((25-nai)/3)))*(1.0/(1.0+exp(5.5-ko))) iglia=glia/(1.0+exp((18.0-ko)/2.5)) idiff=epsilon*(ko-kbath)
ki=140.0+(18.0-nai) nao=144.0-7.0*(nai-18.0) # In the following equation, the published paper has a minus sign that should be ignored. ko'=0.33*Ik((ko/ki),(nai/nao))-14.0*ipumps-iglia-idiff nai'=0.04714*Ina((ko/ki),(nai/nao))-3.0*ipumps
####
@ TOTAL=1000,BOUND=10000 done
This file has been produced by sbmlutils.
Copyright © 2017 Matthias Koenig
Redistribution and use of any part of this model, with or without modification, are permitted provided that the following conditions are met:
Redistributions of this SBML file must retain the above copyright notice, this list of conditions and the following disclaimer.
Redistributions in a different form must reproduce the above copyright notice, this list of conditions and the following disclaimer in the documentation and/or other materials provided with the distribution.